Automatic matches of the figure's words to Homo sapiens gene names (unchecked): SMURF2, USP4, TTC3, THBS1, SMAD1, TGFBR2, TGFBR1, FOXH1, RREB1

Caption: CircRNAs regulate TGF-β signaling via multifaceted mechanisms in cardiovascular diseases (By Biorender). CircRNAs regulate the TGF-β pathway through diverse molecular mechanisms, leading to downstream effects in cardiovascular diseases. TGF-β binds with TGF-β receptor type Ⅱ (TGF-βR2), which recruits and phosphorylates TGF-β receptor type I (TGF-βR1). TGF-βR1 then regulates Smad2/3 by phosphorylation, while phosphorylated Smad2/3 binds with Smad1 and enters the nucleus. The complex regulates target gene expression and affects fiber formation and apoptosis in multiple cardiovascular diseases, such as myocardial infarction and cardiac fibrosis
Paper: Circular RNA-mediated regulation of key signaling pathways in cardiovascular diseases: a review. Qianhui You, et al. J Adv Res. 2026 Jun;84(NA). PMC13227258, F3
Pathway figure: CircRNAs regulate TGFB signaling via multifaceted mechanisms in cardiovascular diseases (By Biorender)
